Hexobarbital
Rattus norvegicus, Comparative Toxicogenomics Database, MeSH D006591

Hexobarbital affects the expression of mRNA:
- Gabrg2 (PMID 9336343)

Effects on cell and tissue processes:
- Hexobarbital affects protein catabolic process, in Liver, Epithelial Cells, Cell Line (PMID 7836468)
- Hexobarbital results in increased sleep (PMID 25697375)
- Sodium Glutamate inhibits the reaction [Hexobarbital results in increased sleep] (PMID 25697375)
